Reaction: Tryptophanyl-Phenylalanine [side 1] = Tryptophanyl-Phenylalanine [side 2]
Mass and charge balanced. Transport between compartments.
Compounds:
- Tryptophanyl-Phenylalanine (MNXM744944; biggM:trpphe), C20H21N3O3, charge 0, SMILES N[C@H](CC1=CNC2=C1C=CC=C2)C(=O)N[C@@H](CC1=CC=CC=C1)C(=O)O

The same reaction in each source database:
- BiGG: Tryptophanyl-Phenylalanine [model boundary] = Tryptophanyl-Phenylalanine [extracellular]

Names: Exchange of TrpPhe

Source identifiers: BiGG EX_trpphe_e
MetaNetX MNXR157183
